L-threonine biosynthesis in Chlamydia muridarum (strain MoPn / Nigg)

Class: Amino-acid biosynthesis

Sub-pathway: L-threonine from L-aspartate
Step 1 of 5: Aspartokinase, gene lysC (TC_0641), UniProt Q9PK32, EC 2.7.2.4
  L-aspartate + ATP = 4-phospho-L-aspartate + ADP [RHEA:23776]
